A drug

[Properties]
  Formula: C17H23NO
  Exact mass: 257.1780
  Mol weight: 257.37

[Efficacy]
  Analgesic (narcotic)

[Targets]
  OPRM1

[Pathways of the targets]
  Neuroactive ligand-receptor interaction (hsa04080)

[Class]
  Neuropsychiatric agent
  DG01564  Opioid receptor agonist
  DG01563  mu-Opioid receptor agonist
  Analgesic
  DG01984  Opioid analgesics

This drug is Levorphanol (INN).
KEGG drug D08123

[Classification]
  Drug groups > Neuropsychiatric agent > DG01564  Opioid receptor agonist > DG01563  mu-Opioid receptor agonist > DG01341  Levorphanol
  Drug groups > Analgesic > DG01984  Opioid analgesics > DG01341  Levorphanol
  Target-based classification of drugs > G Protein-coupled receptors > Rhodopsin family > Opioid > OPRM1

[Comment]
  Same as: C08014
  Chemical structure group: DG01341
  Product (DG01341): D00841<US>

[Cross-references]
  CAS: 77-07-6
  PubChem: 96024813
  ChEBI: 6444
  LigandBox: D08123
  NIKKAJI: J86.103K
